KIF13B: pathway-derived functional interactions
Reactome functional interaction network. Organism: Homo sapiens.

KIF13B inhibits (-) [inhibition] ARF6.
KIF13B is acted on by [activation, same complex, shared input] ADAP1.